NFAM1: innate immunity interactions
Curated in InnateDB. Organism: Homo sapiens.

- Syk physically interacts with NFAM1 (physical interaction). affinity chromatography technology, monocyte, spleen, PMID 15143214
- Zap70 physically interacts with NFAM1 (physical interaction). affinity chromatography technology, monocyte, spleen, PMID 15143214